TSC22D3 (TSC22 domain family, member 3)
Signalling relations curated in SPIKE. Organism: Homo sapiens.

Interacts with: TSC22D1 (Y2H) [PMID 17145710, 17353931]; RAF1 (IP) [PMID 16189514]; FOS (IP) [PMID 16189514]; HPCAL4 (IP) [PMID 16189514]; PLEKHF2 (IP) [PMID 16189514]